Characterised fungal biosynthetic genes: subglutinols (FunBGCs)

Organism: Arthrinium sacchari Kumo-3

Genes, in cluster order
- dpasD: geranyl pyrophosphate synthase DpasD

References: PMID 32286350